MNXR172660: 1-acylglycerophosphocholine O-acyltransferase

Reaction: 1-Palmitoyl-2-linolenoyl-sn-glycero-3-phosphocholine + CoA = (9Z,12Z,15Z)-octadecatrienoyl-CoA + 1-Palmitoylglycerophosphocholine
Not balanced or not checked.
Compounds:
- 1-Palmitoyl-2-linolenoyl-sn-glycero-3-phosphocholine (MNXM1100080; sabiorkM:30764)
- CoA (MNXM727276; chebi:57287), C21H32N7O16P3S, charge -4, SMILES CC(C)(COP(=O)([O-])OP(=O)([O-])OC[C@H]1O[C@@H](N2C=NC3=C2N=CN=C3N)[C@H](O)[C@@H]1OP(=O)([O-])[O-])[C@@H](O)C(=O)NCCC(=O)NCCS
- (9Z,12Z,15Z)-octadecatrienoyl-CoA (MNXM1104785; chebi:74034), C39H60N7O17P3S, charge -4, SMILES CC/C=C\C/C=C\C/C=C\CCCCCCCC(=O)SCCNC(=O)CCNC(=O)[C@H](O)C(C)(C)COP(=O)([O-])OP(=O)([O-])OC[C@H]1O[C@@H](N2C=NC3=C2N=CN=C3N)[C@H](O)[C@@H]1OP(=O)([O-])[O-]
- 1-Palmitoylglycerophosphocholine (MNXM1107743; keggC:C04102), C24H51NO7P, charge 1, SMILES CCCCCCCCCCCCCCCC(=O)OCC(O)COP(=O)(O)OCC[N+](C)(C)C
EC numbers: 2.3.1.23 (1-acylglycerophosphocholine O-acyltransferase)

The same reaction in each source database:
- SABIO-RK 14847: Palmitoyllysophosphatidylcholine + alpha-Linolenoyl-CoA = Coenzyme A + 1-Palmitoyl-2-linolenoyl-sn-glycero-3-phosphocholine
